MNXR122396: RXN-8602.c

Reaction: diphosphate (MNXM11) + beta-ylangene (MNXM22515) = (2E,6E)-farnesyl diphosphate (MNXM1363833)
Mass and charge balanced.
Compounds:
- diphosphate (MNXM11; chebi:33019), HO7P2, charge -3, SMILES [H]OP(=O)([O-])OP(=O)([O-])[O-]
- beta-ylangene (MNXM22515; chebi:188453), C15H24, charge 0, SMILES C=C1CC[C@@H]2[C@@H]3C1[C@]2(C)CC[C@H]3C(C)C
- (2E,6E)-farnesyl diphosphate (MNXM1363833; chebi:175763), C15H25O7P2, charge -3, SMILES CC(C)=CCC/C(C)=C/CC/C(C)=C/COP(=O)([O-])OP(=O)([O-])[O-]
EC numbers: 4.2.3; 4.2.3.-

The same reaction in each source database:
- MetaCyc RXN-8602: (2E,6E)-farnesyl diphosphate => beta-ylangene + diphosphate
- Rhea 69775: (2E,6E)-farnesyl diphosphate = beta-ylangene + diphosphate
- ModelSEED rxn25029 (RXN-8602.c): Farnesyldiphosphate = PPi + H+ + beta-ylangene
